MNXR200546: reaction in the MetaNetX namespace

Reaction: hydrophilic solute or ion < 600 Da [side 1] = hydrophilic solute or ion < 600 Da [side 2]
Mass and charge balanced. Transport between compartments.
Compounds:
- hydrophilic solute or ion < 600 Da (MNXM1136306; metacycM:Hydrophilic-Solute-Or-Ion-LT-600Da)

The same reaction in each source database:
- MetaCyc RXN0-2481: hydrophilic solute or ion < 600 Da [outside] <=> hydrophilic solute or ion < 600 Da [inside]
